MNXR116416: RXN-10616.c

Reaction: UDP + 2 H(+) + tetraiodothyroacetate ether glucuronide = UDP-alpha-D-glucuronate + 3,3',5,5'-tetraiodothyroacetic acid
Mass and charge balanced.
Compounds:
- UDP (MNXM1102128; chebi:58223), C9H11N2O12P2, charge -3, SMILES O=C1C=CN([C@@H]2O[C@H](COP(=O)([O-])OP(=O)([O-])[O-])[C@@H](O)[C@H]2O)C(=O)N1
- H(+) (MNXM1; mnx:PROTON), H, charge 1, SMILES [H+]
- tetraiodothyroacetate ether glucuronide (MNXM22026; metacycM:CPD-11409), C20H14I4O10, charge -2, SMILES O=C([O-])CC1=CC(I)=C(OC2=CC(I)=C(O[C@@H]3O[C@H](C(=O)[O-])[C@@H](O)[C@H](O)[C@H]3O)C(I)=C2)C(I)=C1
- UDP-alpha-D-glucuronate (MNXM1104890; chebi:58052), C15H19N2O18P2, charge -3, SMILES O=C1C=CN([C@@H]2O[C@H](COP(=O)([O-])OP(=O)([O-])O[C@H]3O[C@H](C(=O)[O-])[C@@H](O)[C@H](O)[C@H]3O)[C@@H](O)[C@H]2O)C(=O)N1
- 3,3',5,5'-tetraiodothyroacetic acid (MNXM9147; chebi:131194), C14H8I4O4, charge 0, SMILES O=C(O)CC1=CC(I)=C(OC2=CC(I)=C(O)C(I)=C2)C(I)=C1
EC numbers: 2.4.1.17 (glucuronosyltransferase)

The same reaction in each source database:
- MetaCyc RXN-10616: UDP-alpha-D-glucuronate + tetraiodothyroacetate => tetraiodothyroacetate ether glucuronide + UDP + H+
- ModelSEED rxn20975 (RXN-10616.c): UDPglucuronate + TA4 = UDP + tetraiodothyroacetate ether glucuronide
- ModelSEED rxn20976 (RXN-10616.v): UDPglucuronate + TA4 = UDP + tetraiodothyroacetate ether glucuronide
